Nono (non-POU-domain-containing, octamer binding protein)
Mus musculus, TRRUST v2

Content: regulatory links found by sentence-based text mining and checked by hand

Activated targets (1):
- Col2a1 (collagen, type II, alpha 1): PMID 18677406

Targets, direction not stated (1):
- Mia (MIA SH3 domain containing): PMID 23672612, 24349210
